Disorders of Nervous System Development

Organism: Homo sapiens
Source: Reactome R-HSA-9697154

Neurodevelopmental disorders are chronic disorders that affect the function of the central nervous system (CNS) and impair motor skills, cognition, communication and/or behavior. While these disorders frequently stem from mutations in genes that directly control CNS development, they can also be a consequence of environmental insults such as hypoxic/ischemic injury, trauma, exposure to toxins, infections and nutritional deficiencies, or be indirectly caused by mutations in metabolic genes (reviewed by Ismail and Shapiro 2019). Disorders of nervous system development have been traditionally classified based on phenotypic traits (clinical presentation). Molecular genetics studies have revealed, however, that indistinguishable clinical presentations may result from pathogenic variants in different genes whose protein products function in connected biological pathways. On the other hand, distinct clinical presentations may be caused by pathogenic mutations in a single gene that functions in multiple biological pathways (Desikan and Bakrovich 2018). In the future, phenotype-based classification of neurodevelopmental disorders may be replaced by a more informative pathway-based nomenclature (Desikan and Bakrovich 2018). Biological pathways frequently impaired in neurodevelopmental disorders are signal transduction pathways such as the mTOR pathway in tuberous sclerosis complex (TSC) (Wong 2019) and the RAS/RAF/MAPK pathway in RASopathies (Kang and Lee 2019), neurotransmission pathways as in some autism spectrum disorders (ASD) (Burnashev and Szepetowski 2015, Hu et al. 2016), and pathways that regulate gene expression as in Mendelian disorders of epigenetic machinery (MDEM) (Fahrner and Bjornsson 2019).
So far,we have annotated the role of loss-of-function mutations in methyl-CpG-binding protein 2 (MECP2), an epigenetic regulator of transcription, in Rett syndrome, a pervasive developmental disorder that belongs to the MDEM category (Pickett and London 2005, Ferreri 2014).
Evidence (PubMed): 28806439, 27818011, 31752929, 25498981, 31595951, 31838997, 31116115, 24855782, 16254487

Part of: Disorders of Developmental Biology
Contains the pathways:
- Pervasive developmental disorders

Participating genes (sub-pathways included) (13): BDNF, CALM1, CAMK4, GPS2, HDAC1, HDAC3, MECP2, NCOR1, NCOR2, PRKACA, SIN3A, TBL1X, TBL1XR1